MNXR137366: Transport of a-methylglucoside, extracellular

Reaction: methyl glucoside (MNXM61758) [side 1] = methyl glucoside (MNXM61758) [side 2]
Mass and charge balanced. Transport between compartments.
Compounds:
- methyl glucoside (MNXM61758; chebi:25299)

The same reaction in each source database:
- ModelSEED rxn13124 (Transport of a-methylglucoside, extracellular; Transport of a-methylglucoside; U156): methylglucoside [outside] = methylglucoside [inside]
